RHEA:46204: androst-5-en-3beta,17beta-diol + reduced [NADPH--hemoprotein reductase] + O2 = androst-5-en-3beta,7alpha,17beta-triol + oxidized [NADPH--hemoprotein reductase] + H2O + H(+)

Left side:
- androst-5-en-3beta,17beta-diol [androst-5-ene-3β,17β-diol]: CHEBI:2710; formula C19H30O2, charge 0; SMILES C[C@]12CC[C@H]3[C@@H](CC=C4C[C@@H](O)CC[C@@]43C)[C@@H]1CC[C@@H]2O
- reduced [NADPH--hemoprotein reductase]: GENERIC:11964; reactive part FMNH2 (CHEBI:57618)
- O2 [dioxygen]: CHEBI:15379; formula O2, charge 0; SMILES O=O
Right side:
- androst-5-en-3beta,7alpha,17beta-triol [androst-5-ene-3β,7α,17β-triol]: CHEBI:85810; formula C19H30O3, charge 0; SMILES C[C@]12CC[C@H]3[C@@H]([C@H](O)C=C4C[C@@H](O)CC[C@@]43C)[C@@H]1CC[C@@H]2O
- oxidized [NADPH--hemoprotein reductase]: GENERIC:11965; reactive part FMN (CHEBI:58210)
- H2O [water]: CHEBI:15377; formula H2O, charge 0; SMILES O
- H(+) [hydron]: CHEBI:15378; formula H, charge 1; SMILES [H+]
Reaction SMILES (left to right): [H][C@@]12C/C=C3/C[C@@H](O)CC[C@]3(C)[C@@]1([H])CC[C@]1(C)[C@@H](O)CC[C@@]21[H].CC1=C(C)C=C2C(=C1)NC1=C(NC(=O)NC1=O)N2C[C@H](O)[C@H](O)[C@H](O)COP(=O)([O-])[O-].O=O>>[H][C@]12CC[C@]3(C)[C@@H](O)CC[C@@]3([H])[C@]1([H])[C@H](O)/C=C1/C[C@@H](O)CC[C@@]12C.CC1=C(C)C=C2C(=C1)/N=C1/C(=O)[N-]C(=O)N=C1N2C[C@H](O)[C@H](O)[C@H](O)COP(=O)([O-])[O-].[H]O[H].[H+]
Status: approved, chemically balanced.

Enzymes curated in Swiss-Prot (2 proteins, 2 organisms):
- Homo sapiens (Human): CYP7B1, Cytochrome P450 7B1 (O75881; physiological direction left-to-right; experimental; PMID:24491228)
- Mus musculus (Mouse): Cyp7b1, Cytochrome P450 7B1 (Q60991; physiological direction left-to-right; by similarity)

Literature: PMID:24491228
